Reaction: 1,2-Diacyl-sn-glycerol(16:1(9Z)/20:5(5Z,8Z,11Z,14Z,17Z)) (MNXM1091529) + Phosphatidylcholine(16:1(9Z)/18:3(6Z,9Z,12Z)) (MNXM1093739) = 1-16:1(9Z)-2-lysophosphatidylcholine (MNXM1091650) + Triacylglycerol (16:1(9Z)/20:5(5Z,8Z,11Z,14Z,17Z)/18:3(6Z,9Z,12Z)) (MNXM1094208)
Not balanced or not checked.

The same reaction in each source database:
- BiGG: 1-16:1(9Z)-2-lysophosphatidylcholine + Triacylglycerol (16:1(9Z)/20:5(5Z,8Z,11Z,14Z,17Z)/18:3(6Z,9Z,12Z)) = 1,2-Diacyl-sn-glycerol(16:1(9Z)/20:5(5Z,8Z,11Z,14Z,17Z)) + Phosphatidylcholine(16:1(9Z)/18:3(6Z,9Z,12Z))

Names: Phospholipid: diacylglycerol acyltransferase (16:1(9Z)/20:5(5Z,8Z,11Z,14Z,17Z)/18:3(6Z,9Z,12Z))

Source identifiers: BiGG PLDAGAT_HDE_EPA_GLNA_PC_3_c
MetaNetX MNXR161278
